Miscellaneous in Homo sapiens
Subsystem of Bordbar2011_HumanErythrocyte_MetabolicNetwork (BioModels MODEL1106080000), a genome-scale metabolic model of Homo sapiens. It holds 1 reaction and 3 genes.

1. HCO3 equilibration reaction, EC 4.2.1.1
   CO2 + H2O <=> H+ + Bicarbonate  (cytoplasm)
   Genes: Ca1.1 or Ca2.1 or Ca3.1

Genes: Ca1.1, Ca2.1, Ca3.1